Organism: Homo sapiens

Regulation collected from pathway and interaction resources:
MAPK8 (Mitogen-activated protein kinase 8) acts on [this gene product] [PhosphoSite; PMID 17081983, 19413330, 20363803, 21406692, 21659604, 22424773, 22496350, 22615491, 23519612, 23749302, 24275569]
CDK11B (Cyclin-dependent kinase 11B) activates [this gene product] [SIGNOR; PMID 23519612]
CLK1 (Dual specificity protein kinase CLK1) activates [this gene product] [PhosphoSite, RLIMS-P, SIGNOR, iPTMnet; PMID 23519612]
MAPK1 (Mitogen-activated protein kinase 1) acts on [this gene product] [PhosphoSite, REACH, RLIMS-P, Sparser, iPTMnet; PMID 22615491]
Signalling regulators without a cited paper, each activates [this gene product]: AKT1, CSNK2A2, STK17A [Wang]; CSNK2A1, DYRK3, WEE1 [PhosphoNetworks, Wang]
Signalling regulators without a cited paper, each acts on [this gene product]: MAPK14 [PhosphoSite]
FOXP3 (Forkhead box protein P3) regulates transcription of [this gene product] [HTRIdb; PMID 20554955]
Phosphorylation at Ser48 by CLK1 [PhosphoSite, SIGNOR; PMID 23519612]
Phosphorylation at Ser62 by CLK1 [PhosphoSite, SIGNOR; PMID 23519612]
Phosphorylation at Thr71 by MAPK1 [PhosphoSite, REACH, Sparser; PMID 22615491]; MAPK14 [PhosphoSite]; MAPK8 [PhosphoSite]
Phosphorylation at Ser202 by CLK1 [PhosphoSite, SIGNOR; PMID 23519612]
Phosphorylation at Ser204 by CLK1 [PhosphoSite, SIGNOR; PMID 23519612]
Phosphorylation at Ser222 by CLK1 [PhosphoSite, RLIMS-P, SIGNOR; PMID 23519612]; MAPK1 [PhosphoSite, REACH, RLIMS-P, Sparser; PMID 22615491]; MAPK14 [PhosphoSite]; MAPK8 [PhosphoSite]
Phosphorylation at Ser266 by CLK1 [PhosphoSite, RLIMS-P, SIGNOR; PMID 23519612]
Phosphorylation at Ser288 by CLK1 [PhosphoSite, SIGNOR; PMID 23519612]
Phosphorylation at Ser291 by CLK1 [PhosphoSite, SIGNOR; PMID 23519612]
Binding partners, no direction known: CCHCR1 [HuRI, IntAct; PMID 25416956, 32296183]; CEP55 [HuRI, IntAct; PMID 25416956, 31515488, 32296183]; DHX15 [HINT, HuRI, IntAct, Lit-BM-17; PMID 29021621, 35271311, 22365833, 25416956, 32296183]; SAT1 [HPRD, HuRI, IntAct, SPIKE; PMID 16189514, 21516116, 25416956, 31515488, 32296183]; SF1 [DIP, HINT, HuRI, IntAct, Lit-BM-17; PMID 17589525, 26420826, 22365833]; SF3A2 [IntAct, SPIKE; PMID 17332742]; SF3B1 [DIP, HINT, IntAct, LMPID, Lit-BM-17; PMID 17589525, 33961781, 35271311, 37219487, 22365833, 16376933]; SUGP1 [HINT, IntAct, Lit-BM-17; PMID 35271311, 22365833]; U2SURP [HINT, IntAct; PMID 33961781, 35271311, 22365833]

Intercellular roles and location: intracellular

Target: RBM17
Identifier: Q96I25
Protein name: Splicing factor 45